Valine, leucine and isoleucine biosynthesis (pathway)

ModelSEED model template for Gram-negative bacteria, version 7. Each reaction is followed by the functional roles that bring it into a model.

NADH + CO2 + 2-Oxobutyrate <=> NAD + D-erythro-3-Methylmalate (rxn00735; conditional)
  requires: 3-isopropylmalate dehydrogenase (EC 1.1.1.85)
H2O + Citraconate <=> D-erythro-3-Methylmalate (rxn02751; conditional)
H2O + Acetyl-CoA + 3-Methyl-2-oxobutanoate => CoA + H+ + 2-Isopropylmalate (rxn00902; conditional)
  requires: 2-isopropylmalate synthase (EC 2.3.3.13)
H2O + Pyruvate + Acetyl-CoA => CoA + H+ + D-Citramalate (rxn05109; conditional)
  requires: (R)-citramalate synthase (EC 2.3.1.182)
D-Citramalate <=> H2O + Citraconate (rxn02749; conditional)
Pyruvate + L-Valine <=> L-Alanine + 3-Methyl-2-oxobutanoate (rxn00904; conditional)
  requires: Valine--pyruvate aminotransferase (EC 2.6.1.66)
H2O + NAD + L-Isoleucine <=> NADH + NH3 + H+ + 3MOP (rxn01573; conditional)
  requires: Branched-chain amino acid dehydrogenase [deaminating] (EC 1.4.1.9)(EC 1.4.1.23)
2-Isopropylmalate <=> H2O + 2-Isopropylmaleate (rxn02789; conditional)
  requires: 3-isopropylmalate dehydratase small subunit (EC 4.2.1.33) OR 3-isopropylmalate dehydratase large subunit (EC 4.2.1.33) OR 3-isopropylmalate dehydratase (EC 4.2.1.33)
3-Isopropylmalate <=> H2O + 2-Isopropylmaleate (rxn02811; conditional)
  requires: 3-isopropylmalate dehydratase small subunit (EC 4.2.1.33) AND 3-isopropylmalate dehydratase (EC 4.2.1.33) AND 3-isopropylmalate dehydratase large subunit (EC 4.2.1.33)
NAD + 3-Isopropylmalate <=> NADH + H+ + 2-isopropyl-3-oxosuccinate (rxn03062; conditional)
  requires: 3-isopropylmalate dehydrogenase (EC 1.1.1.85)
H+ + 2-isopropyl-3-oxosuccinate => CO2 + 4MOP (rxn01208; spontaneous)
NADP + 2,3-Dihydroxy-isovalerate <=> NADPH + H+ + 2-Oxo-3-hydroxyisovalerate (rxn03068; conditional)
  requires: Ketol-acid reductoisomerase (EC 1.1.1.86) OR Ketol-acid reductoisomerase (NADP(+)) (EC 1.1.1.86) OR Ketol-acid reductoisomerase (NAD(+)) (EC 1.1.1.382) OR Ketol-acid reductoisomerase (NAD(P)(+)) (EC 1.1.1.383)
NADP + 2,3-Dihydroxy-3-methylvalerate <=> NADPH + H+ + (R)-3-Hydroxy-3-methyl-2-oxopentanoate (rxn03435; conditional)
  requires: Ketol-acid reductoisomerase (EC 1.1.1.86) OR Ketol-acid reductoisomerase (NADP(+)) (EC 1.1.1.86) OR Ketol-acid reductoisomerase (NAD(P)(+)) (EC 1.1.1.383)
2-Aceto-2-hydroxybutanoate <=> (R)-3-Hydroxy-3-methyl-2-oxopentanoate (rxn03436; conditional)
  requires: Ketol-acid reductoisomerase (EC 1.1.1.86) OR Ketol-acid reductoisomerase (NADP(+)) (EC 1.1.1.86) OR Ketol-acid reductoisomerase (NAD(P)(+)) (EC 1.1.1.383)
2,3-Dihydroxy-3-methylvalerate => H2O + 3MOP (rxn03437; conditional)
  requires: Dihydroxy-acid dehydratase (EC 4.2.1.9)
Pyruvate + H+ + 2-Oxobutyrate => CO2 + 2-Aceto-2-hydroxybutanoate (rxn08043; conditional)
  requires: acetolactate synthase (EC 2.2.1.6) AND Acetolactate synthase large subunit (EC 2.2.1.6) AND Acetolactate synthase, catabolic (EC 2.2.1.6) AND Acetolactate synthase small subunit (EC 2.2.1.6)
2 Pyruvate + H+ => CO2 + (S)-2-Acetolactate (rxn15021; conditional)
  requires: Acetolactate synthase, catabolic (EC 2.2.1.6) AND Acetolactate synthase large subunit (EC 2.2.1.6) AND Acetolactate synthase small subunit (EC 2.2.1.6)
(R)-2,3-Dihydroxy-3-methylbutanoate => H2O + 3-Methyl-2-oxobutanoate (rxn15467; conditional)
  requires: Dihydroxy-acid dehydratase (EC 4.2.1.9)